Organism: Pseudomonas aeruginosa PAO1
Location: Cytoplasmic Membrane

## Gene Ontology
Component: membrane

Protein: conserved hypothetical protein (PA4635); also called mgtC